RHEA:71523: adenine(out) = adenine(in)

Left side:
- adenine (outside): CHEBI:16708; formula C5H5N5, charge 0; SMILES Nc1ncnc2[nH]cnc12
Right side:
- adenine (inside): CHEBI:16708; formula C5H5N5, charge 0; SMILES Nc1ncnc2[nH]cnc12
Reaction SMILES (left to right): NC1=C2N=CNC2=NC=N1>>NC1=C2N=CNC2=NC=N1
Status: approved, transport across a membrane, chemically balanced.
Cross-references: Reactome R-HSA-109527.3; Reactome R-HSA-109529.3; Reactome R-HSA-727749.3; Reactome R-HSA-727767.3

Enzymes curated in Swiss-Prot (17 proteins, 8 organisms):
- Homo sapiens (Human): AQP9, Aquaporin-9 (O43315; curator inference; PMID:10564231); SLC29A2, Equilibrative nucleoside transporter 2 (Q14542; physiological direction left-to-right and right-to-left; experimental; PMID:21795683); SLC43A3, Equilibrative nucleobase transporter 1 (Q8NBI5; physiological direction left-to-right; experimental; PMID:30910793); SLC29A1, Equilibrative nucleoside transporter 1 (Q99808; experimental; PMID:21795683)
- Mus musculus (Mouse): Slc43a3, Equilibrative nucleobase transporter 1 (A2AVZ9; physiological direction left-to-right; by similarity); Slc29a2, Equilibrative nucleoside transporter 2 (Q61672; physiological direction left-to-right and right-to-left; by similarity); Slc29a4, Equilibrative nucleoside transporter 4 (Q8R139; experimental; PMID:16873718); Slc29a1, Equilibrative nucleoside transporter 1 (Q9JIM1; by similarity); Aqp9, Aquaporin-9 (Q9JJJ3; by similarity)
- Plasmodium falciparum (isolate 3D7): NT1, Nucleoside transporter 1 (Q8IDM6; experimental; PMID:10861212)
- Trypanosoma brucei brucei (strain 927/4 GUTat10.1): Tb11.02.1100, Nucleobase transporter 8.1 (Q386F1; experimental; PMID:12946846)
- Bos taurus (Bovine): SLC43A3, Equilibrative nucleobase transporter 1 (Q1JPD8; physiological direction left-to-right; by similarity)
- Plasmodium berghei (strain Anka): NT1, Nucleoside transporter 1 (A0A509AYF4; by similarity)
- Plasmodium vivax (strain Salvador I): NT1, Nucleoside transporter 1 (A5K8B0; by similarity)
- Rattus norvegicus (Rat): Slc29a1, Equilibrative nucleoside transporter 1 (O54698; by similarity); Slc29a2, Equilibrative nucleoside transporter 2 (O54699; physiological direction left-to-right and right-to-left; by similarity); Aqp9, Aquaporin-9 (P56627; curator inference; PMID:9733774)

Literature: PMID:30910793, PMID:9733774, PMID:26455426, PMID:10564231, PMID:10861212, PMID:12006583, PMID:21795683
